UMP biosynthesis via de novo pathway in Cryptococcus neoformans (strain H99 / ATCC 208821 / CBS 10515 / FGSC 9487) (Cryptococcus neoformans var. grubii serotype A)

Class: Pyrimidine metabolism

Sub-pathway: UMP from orotate
Step 1 of 2: Orotate phosphoribosyltransferase, gene URA5, UniProt J9VQB3, EC 2.4.2.10
  orotidine 5'-phosphate + diphosphate = orotate + 5-phospho-alpha-D-ribose 1-diphosphate [RHEA:10380]
  Function: Catalyzes the transfer of a ribosyl phosphate group from 5-phosphoribose 1-diphosphate to orotate, leading to the formation of orotidine monophosphate (OMP).
